Organism: Bacillus subtilis (strain 168)

Sub-pathway: prephenate from chorismate
Step 1 of 1: Protein AroA(G), gene aroA (BSU29750), UniProt P39912, EC 2.5.1.54, 5.4.99.5
  D-erythrose 4-phosphate + phosphoenolpyruvate + H2O = 7-phospho-2-dehydro-3-deoxy-D-arabino-heptonate + phosphate [RHEA:14717]
  chorismate = prephenate [RHEA:13897]
  Location: Cytoplasm
Step 1 of 1: Chorismate mutase AroH, gene aroH (BSU22690), UniProt P19080, EC 5.4.99.5
  chorismate => prephenate [RHEA:13897] PMID:2105742
  Location: Cytoplasm
  Function: Catalyzes the Claisen rearrangement of chorismate to prephenate. Probably involved in the aromatic amino acid biosynthesis.

Pathway: prephenate biosynthesis (metabolic intermediate biosynthesis) in Bacillus subtilis (strain 168).
